Pathway figure: Genetic regulation of cholesterol biosynthesis by SREBP-2
Paper: A mathematical model of the sterol regulatory element binding protein 2 cholesterol biosynthesis pathway. Bonhi S. Bhattacharya, et al. J Theor Biol. 2014 May 21;349(100):150-162. PMC4062966, F1

Caption: Genetic regulation of cholesterol biosynthesis by SREBP-2. Hepatocytes synthesise HMGCR mRNA which in turn is translated into the enzyme HMGCR. HMGCR catalyses the synthesis of cholesterol which in turn influences its own transcription rate by interacting with the transcription factor SREBP; the transcription rate increases when cholesterol is low in the cell and declines when cholesterol is high. (SRE – sterol regulatory element; MH – HMGCR mRNA; C – cholesterol).
